Regulon: PtxS regulon
Species: Azotobacter vinelandii AvOP
Database: RegPrecise 3
Biological process: 2-ketogluconate utilization
Effector: 2-keto-D-gluconate
Regulator family: LacI
Regulator locus tag: Avin_26870
Regulog: PtxS - Pseudomonadaceae
Regulator type: Transcription factor
Regulation mode: repressor
Size: 8 genes in 3 operons
Method: comparative genomics reconstruction; positions are relative to the first gene's start codon

Regulated operons:
- ptxS. Site: TACTGAAACCGGTTTCAAGC at -65 (score 6.4). Genes: ptxS (Avin_26870): 2-ketogluconate utilization repressor PtxS, LacI family.
- gadC-gadB-gadA. Site: CAATGAAATCGGTTTCAATC at -334 (score 5.8). Genes: gadC (Avin_00890): Gluconate 2-dehydrogenase (EC 1.1.99.3), membrane-bound, gamma subunit; gadB (Avin_00900): Gluconate 2-dehydrogenase (EC 1.1.99.3), membrane-bound, flavoprotein; gadA (Avin_00910): Gluconate 2-dehydrogenase (EC 1.1.99.3), membrane-bound, cytochrome c.
- kguE-kguK-kguT-kguD. Site: AAATGAAACCGGTTTCAGAG at -31 (score 6.5). Genes: kguE (Avin_26880): Epimerase KguE; kguK (Avin_26890): 2-ketogluconate kinase (EC 2.7.1.13); kguT (Avin_26900): 2-ketogluconate transporter; kguD (Avin_26910): 2-ketogluconate 6-phosphate reductase (EC 1.1.1.43).
